Post-squalene cholesterol biosynthetic pathway and examples of malformation disorders associated with defects at specific steps
Assessment of altered cholesterol homeostasis by xenobiotics using ultra-high performance liquid chromatography-tandem mass spectrometry. Josi Herron, et al. Curr Protoc Toxicol. 2018 Nov;78(1):e65-e65. PMC6205911, F1

Text mining of the figure suggests these Homo sapiens genes: DHCR24, CYP51A1, EBP, DHCR7
